Reaction: 3'-phosphoadenylyl selenate + Glutaredoxin (reduced) = adenosine 3',5'-bisphosphate + selenite + 6 H(+) + Glutaredoxin (oxidized)
Mass and charge balanced.

The same reaction in each source database:
- BiGG: Glutaredoxin (oxidized) + 2 H+ + Adenosine 3',5'-bisphosphate + Selenite = Glutaredoxin (reduced) + 3'-Phosphoadenylylselenate

Names: Phosphoadenylyl selenate reductase glutaredoxin

Source identifiers: BiGG ADSELR2
MetaNetX MNXR154427
